MNXR199649: reaction in the MetaNetX namespace

Reaction: diphosphate + an S-adenosyl-L-methionine-[ S-adenosyl-L-methionyl-carrier protein] + AMP = S-adenosyl-L-methionine + a holo-[S-adenosyl-L-methionyl-carrier protein] + ATP
Mass and charge balanced.
Compounds:
- diphosphate (MNXM11; chebi:33019), HO7P2, charge -3, SMILES [H]OP(=O)([O-])OP(=O)([O-])[O-]
- an S-adenosyl-L-methionine-[ S-adenosyl-L-methionyl-carrier protein] (MNXM1562795; metacycM:Charged-SAM-Carrier-Proteins), C29H47N9O12PS2*2, charge 1, SMILES [*]N[C@@H](COP(=O)([O-])OCC(C)(C)[C@@H](O)C(=O)NCCC(=O)NCCSC(=O)[C@@H]([NH3+])CC[S@+](C)C[C@H]1O[C@@H](N2C=NC3=C(N)N=CN=C32)[C@H](O)[C@@H]1O)C([*])=O
- AMP (MNXM728294; chebi:456215), C10H12N5O7P, charge -2, SMILES NC1=NC=NC2=C1N=CN2[C@@H]1O[C@H](COP(=O)([O-])[O-])[C@@H](O)[C@H]1O
- S-adenosyl-L-methionine (MNXM1363767; chebi:59789), C15H23N6O5S, charge 1, SMILES C[S+](CC[C@H]([NH3+])C(=O)[O-])C[C@H]1O[C@@H](N2C=NC3=C2N=CN=C3N)[C@H](O)[C@@H]1O
- a holo-[S-adenosyl-L-methionyl-carrier protein] (MNXM1563185; metacycM:holo-SAM-Carrier-Proteins), C14H25N3O8PS*2, charge -1, SMILES [*]N[C@@H](COP(=O)([O-])OCC(C)(C)[C@@H](O)C(=O)NCCC(=O)NCCS)C([*])=O
- ATP (MNXM3; chebi:30616), C10H12N5O13P3, charge -4, SMILES NC1=NC=NC2=C1N=CN2[C@@H]1O[C@H](COP(=O)([O-])OP(=O)([O-])OP(=O)([O-])[O-])[C@@H](O)[C@H]1O
EC numbers: 6.2.1.M38

The same reaction in each source database:
- MetaCyc RXN-22923: ATP + S-adenosyl-L-methionine + a holo-[S-adenosyl-L-methionyl-carrier protein] => AMP + diphosphate + an S-adenosyl-L-methionine-[ S-adenosyl-L-methionyl-carrier protein]
